thioesterase, most active with ring-hydroxylated phenylacetyl-coenzyme A thioesters (paaI, b1396, UniProt P76084)

Organism: Escherichia coli K-12 MG1655
EC: 3.1.2.-

Metabolites
Benzeneacetic acid; Coenzyme A; Phenylacetyl-CoA; Water